Reaction: Unknown (MNXM1104963) + NADP(+) (MNXM5) + H2O (WATER) = acetylacetone (MNXM1364484) + O2 (MNXM735438) + NADPH (MNXM738702)
Not balanced or not checked.
Compounds:
- Unknown (MNXM1104963; sabiorkM:7)
- NADP(+) (MNXM5; chebi:58349), C21H25N7O17P3, charge -3, SMILES NC(=O)C1=CC=C[N+]([C@@H]2O[C@H](COP(=O)([O-])OP(=O)([O-])OC[C@H]3O[C@@H](N4C=NC5=C4N=CN=C5N)[C@H](OP(=O)([O-])[O-])[C@@H]3O)[C@@H](O)[C@H]2O)=C1
- H2O (WATER; mnx:WATER), H2O, charge 0, SMILES [H]O[H]
- acetylacetone (MNXM1364484; chebi:14750), C5H8O2, charge 0, SMILES CC(=O)CC(C)=O
- O2 (MNXM735438; chebi:15379), O2, charge 0, SMILES O=O
- NADPH (MNXM738702; chebi:57783), C21H26N7O17P3, charge -4, SMILES NC(=O)C1=CN([C@@H]2O[C@H](COP(=O)([O-])OP(=O)([O-])OC[C@H]3O[C@@H](N4C=NC5=C4N=CN=C5N)[C@H](OP(=O)([O-])[O-])[C@@H]3O)[C@@H](O)[C@H]2O)C=CC1

The same reaction in each source database:
- SABIO-RK: H+ + NADPH + O2 + 2,4-Pentanedione = Unknown + H2O + NADP+

Names: 4-hydroxyacetophenone monooxygenase
EC numbers: 1.14.13.84 (4-hydroxyacetophenone monooxygenase)
Source identifiers: SABIO-RK 12220
MetaNetX MNXR131169
